A biosynthetic gene cluster
Organism: Herpetosiphon sp. B060 (NCBI taxon 2002978)
Biosynthetic class: NRPS, Type I
Locus: KX765816.1
Annotation: completeness unknown, quality questionable.

Genes, in cluster order
ARR97034.1 (762 aa, + strand): SphA. predicted role: biosynthetic; domain order PKS_AT
ARR97035.1 (221 aa, + strand): SphB. predicted role: biosynthetic, additional; domains Methyltransf_3
ARR97036.1 (5451 aa, + strand): SphC. predicted role: biosynthetic; domain order AMP-binding - PP-binding - PP-binding - PKS_KS(Trans-AT-KS) - Trans-AT_docking - PKS_DH2 - PKS_KR - PP-binding - PKS_KS(Trans-AT-KS) - Trans-AT_docking - PP-binding - Heterocyclization - Heterocyclization - AMP-binding - PP-binding - PP-binding - PKS_KS(Trans-AT-KS)
ARR97037.1 (2089 aa, + strand): SphD. predicted role: biosynthetic; domain order Trans-AT_docking - PKS_PP - PKS_KS(Trans-AT-KS) - PKS_PP - Trans-AT_docking - PP-binding - PKS_KS(Trans-AT-KS) - Trans-AT_docking - PP-binding
ARR97038.1 (2693 aa, + strand): SphE. predicted role: biosynthetic; domain order Heterocyclization - Heterocyclization - AMP-binding - PP-binding - PP-binding - PKS_KS(Trans-AT-KS) - Trans-AT_docking - PP-binding
ARR97039.1 (2059 aa, + strand): SphF. predicted role: biosynthetic; domain order Condensation_LCL - AMP-binding - PP-binding - PKS_KS(Trans-AT-KS) - Trans-AT_docking - PKS_DH2
ARR97040.1 (1186 aa, + strand): SphG. predicted role: biosynthetic; domain order PKS_KR - ACP - PKS_KS(Trans-AT-KS) - ACP
ARR97041.1 (1228 aa, + strand): SphH. predicted role: biosynthetic, additional; domain order PKS_DH2 - PKS_KR - PKS_PP
ARR97042.1 (348 aa, + strand): SphI
ARR97043.1 (243 aa, + strand): SphJ. predicted role: biosynthetic, additional; domain order Thioesterase

Assembly line
Modules named Unk have no recorded position, so they may be out of order or listed twice.
Module Unk01 on ARR97036.1 (NRPS type1): adenylation selecting 3,4-dihydroxybenzoic acid [ATP-PPi exchange assay; Structure-based inference]
Module Unk02 on ARR97036.1 (NRPS type1): adenylation selecting threonine [Sequence-based prediction; Structure-based inference]
Module Unk03 on ARR97038.1 (NRPS type1): adenylation selecting threonine [Sequence-based prediction; Structure-based inference]
Module Unk04 on ARR97039.1 (NRPS type1): adenylation selecting glycine [Sequence-based prediction; Structure-based inference]

References: PMID 27667141

This cluster makes siphonazole (MIBiG BGC0001780).

Compounds
siphonazole: C25H25N3O6, 463.1743 Da; SMILES COC1=C(O)C=C(\C=C\C2=NC(C(=O)CC3=NC(C(=O)NC\C=C\C=C)=C(C)O3)=C(C)O2)C=C1; database ids npatlas:NPA09453